MNXR200547: reaction in the MetaNetX namespace

Reaction: hydrophilic solute < 900 Da (MNXM1135962) [side 1] = hydrophilic solute < 900 Da (MNXM1135962) [side 2]
Mass and charge balanced. Transport between compartments.
Compounds:
- hydrophilic solute < 900 Da (MNXM1135962; metacycM:CPD-18254)

The same reaction in each source database:
- MetaCyc RXN0-2542: hydrophilic solute < 900 Da [outside] => hydrophilic solute < 900 Da [inside]
